Glyoxylate cycle in Arabidopsis thaliana (Mouse-ear cress)

Class: Carbohydrate metabolism

Sub-pathway: (S)-malate from isocitrate
Step 1 of 2: Isocitrate lyase, gene ICL (At3g21720), UniProt P28297, EC 4.1.3.1
  D-threo-isocitrate = glyoxylate + succinate [RHEA:13245] PMID:10805817, PMID:15272001
  Cofactors: Mg(2+)
  Location: Glyoxysome
  Function: Involved in storage lipid mobilization during the growth of higher plant seedling.
  Evidence for the pathway: curator inference
Step 2 of 2: Malate synthase, gene MLS (At5g03860), UniProt Q9LZC3, EC 2.3.3.9
  glyoxylate + acetyl-CoA + H2O = (S)-malate + CoA + H(+) [RHEA:18181] PMID:15272001
  Cofactors: Mg(2+)
  Location: Glyoxysome
  Evidence for the pathway: by sequence model
